SHM2 (SGD:S000004048)
GO-CAM causal activity model. Organism: Saccharomyces cerevisiae S288C.

Annotated activities:
- SHM2 has glycine hydroxymethyltransferase activity [PMID 9398220]
- SHM2 acts in one-carbon metabolic process [PMID 9398220]
Other statements:
- SHM2 (located in cytoplasm) [PMID 8132653]
- SHM2 (located in mating projection tip) [PMID 19053807]
- SHM2 (located in plasma membrane) [PMID 16622836]